Organism: Pseudomonas paraeruginosa PA7

Subunits:
3-ketoacyl-CoA thiolase (fadA, UniProt A6V383), EC 2.3.1.16. Catalyzes the final step of fatty acid oxidation in which acetyl-CoA is released and the CoA ester of a fatty acid two carbons shorter is formed.
3-ketoacyl-CoA thiolase (fadA, UniProt A6V383), EC 2.3.1.16. Catalyzes the final step of fatty acid oxidation in which acetyl-CoA is released and the CoA ester of a fatty acid two carbons shorter is formed.

Reactions catalysed:
Acetoacetyl-CoA + Coenzyme A => 2 Acetyl-CoA

Enzyme or complex: acetyl-CoA C-acyltransferase